3,7,3'-trimethylmyricetin (cpd35866) in ModelSEED biochemistry

formula C18H16O8, charge 0, mass 360.32; SMILES COc1cc(O)c2c(=O)c(OC)c(-c3cc(O)c(O)c(OC)c3)oc2c1; InChIKey LVDBEFRVSYPLRQ-UHFFFAOYSA-N

Synonyms: myricetin 3,7,3'-trimethyl ether

MetaCyc CPD-14943

Formed in:
- S-Adenosyl-L-methionine + 3,7-dimethylmyricetin <=> S-Adenosyl-homocysteine + 3,7,3'-trimethylmyricetin (rxn41642)
Consumed in:
- S-Adenosyl-L-methionine + 3,7,3'-trimethylmyricetin <=> S-Adenosyl-homocysteine + H+ + 3,7,3',5'-tetramethylmyricetin (rxn43963)